RHEA:37067: tRNA-2-methylthio-N(6)-dimethylallyladenosine synthase (part 3 of 3)

- Prochlorococcus marinus (strain MIT 9301): miaB, tRNA-2-methylthio-N(6)-dimethylallyladenosine synthase (A3PED9; by sequence model)
- Prochlorococcus marinus (strain MIT 9303): miaB, tRNA-2-methylthio-N(6)-dimethylallyladenosine synthase (A2CB74; by sequence model)
- Prochlorococcus marinus (strain MIT 9312): miaB, tRNA-2-methylthio-N(6)-dimethylallyladenosine synthase (Q319I4; by sequence model)
- Prochlorococcus marinus (strain MIT 9313): miaB, tRNA-2-methylthio-N(6)-dimethylallyladenosine synthase (Q7V8L8; by sequence model)
- Prochlorococcus marinus (strain MIT 9515): miaB, tRNA-2-methylthio-N(6)-dimethylallyladenosine synthase (A2BY12; by sequence model)
- Prochlorococcus marinus (strain NATL1A): miaB, tRNA-2-methylthio-N(6)-dimethylallyladenosine synthase (A2C471; by sequence model)
- Prochlorococcus marinus (strain NATL2A): miaB, tRNA-2-methylthio-N(6)-dimethylallyladenosine synthase (Q46JG6; by sequence model)
- Prochlorococcus marinus (strain SARG / CCMP1375 / SS120): miaB, tRNA-2-methylthio-N(6)-dimethylallyladenosine synthase (Q7VAS5; by sequence model)
- Prochlorococcus marinus subsp. pastoris (strain CCMP1986 / NIES-2087 / MED4): miaB, tRNA-2-methylthio-N(6)-dimethylallyladenosine synthase (Q7V0F7; by sequence model)
- Prosthecochloris aestuarii (strain DSM 271 / SK 413): miaB, tRNA-2-methylthio-N(6)-dimethylallyladenosine synthase (B4S564; by sequence model)
- Proteus mirabilis (strain HI4320): miaB, tRNA-2-methylthio-N(6)-dimethylallyladenosine synthase (B4EV28; by sequence model)
- Protochlamydia amoebophila (strain UWE25): miaB, tRNA-2-methylthio-N(6)-dimethylallyladenosine synthase (Q6MAB7; by sequence model)
- Pseudoalteromonas atlantica (strain T6c / ATCC BAA-1087): miaB, tRNA-2-methylthio-N(6)-dimethylallyladenosine synthase (Q15TR4; by sequence model)
- Pseudoalteromonas translucida (strain TAC 125): miaB, tRNA-2-methylthio-N(6)-dimethylallyladenosine synthase (Q3IK75; by sequence model)
- Pseudomonas aeruginosa (strain ATCC 15692 / DSM 22644 / CIP 104116 / JCM 14847 / LMG 12228 / 1C / PRS 101 / PAO1): miaB, tRNA-2-methylthio-N(6)-dimethylallyladenosine synthase (Q51470; by sequence model)
- Pseudomonas aeruginosa (strain UCBPP-PA14): miaB, tRNA-2-methylthio-N(6)-dimethylallyladenosine synthase (Q02SE8; by sequence model)
- Pseudomonas fluorescens (strain ATCC BAA-477 / NRRL B-23932 / Pf-5): miaB, tRNA-2-methylthio-N(6)-dimethylallyladenosine synthase (Q4K5I3; by sequence model)
- Pseudomonas fluorescens (strain Pf0-1): miaB, tRNA-2-methylthio-N(6)-dimethylallyladenosine synthase (Q3K6B7; by sequence model)
- Pseudomonas paraeruginosa (strain DSM 24068 / PA7) (Pseudomonas aeruginosa (strain PA7)): miaB, tRNA-2-methylthio-N(6)-dimethylallyladenosine synthase (A6V0C9; by sequence model)
- Pseudomonas savastanoi pv. phaseolicola (strain 1448A / Race 6) (Pseudomonas syringae pv. phaseolicola (strain 1448A / Race 6)): miaB, tRNA-2-methylthio-N(6)-dimethylallyladenosine synthase (Q48DN8; by sequence model)
- Pseudomonas syringae pv. syringae (strain B728a): miaB, tRNA-2-methylthio-N(6)-dimethylallyladenosine synthase (Q4ZN97; by sequence model)
- Pseudomonas syringae pv. tomato (strain ATCC BAA-871 / DC3000): miaB, tRNA-2-methylthio-N(6)-dimethylallyladenosine synthase (Q87VY1; by sequence model)
- Pseudothermotoga lettingae (strain ATCC BAA-301 / DSM 14385 / NBRC 107922 / TMO) (Thermotoga lettingae): miaB, tRNA-2-methylthio-N(6)-dimethylallyladenosine synthase (A8F716; by sequence model)
- Psychrobacter arcticus (strain DSM 17307 / VKM B-2377 / 273-4): miaB, tRNA-2-methylthio-N(6)-dimethylallyladenosine synthase (Q4FQU4; by sequence model)
- Psychrobacter cryohalolentis (strain ATCC BAA-1226 / DSM 17306 / VKM B-2378 / K5): miaB, tRNA-2-methylthio-N(6)-dimethylallyladenosine synthase (Q1Q929; by sequence model)
- Psychrobacter sp. (strain PRwf-1): miaB, tRNA-2-methylthio-N(6)-dimethylallyladenosine synthase (A5WGM4; by sequence model)
- Psychromonas ingrahamii (strain DSM 17664 / CCUG 51855 / 37): miaB, tRNA-2-methylthio-N(6)-dimethylallyladenosine synthase (A1SSC4; by sequence model)
- Ralstonia nicotianae (strain ATCC BAA-1114 / GMI1000) (Ralstonia solanacearum): miaB, tRNA-2-methylthio-N(6)-dimethylallyladenosine synthase (Q8Y206; by sequence model)
- Ralstonia pickettii (strain 12J): miaB, tRNA-2-methylthio-N(6)-dimethylallyladenosine synthase (B2UFP3; by sequence model)
- Rattus norvegicus (Rat): Cdk5rap1, Mitochondrial tRNA methylthiotransferase CDK5RAP1 (Q9JLH6; physiological direction left-to-right; by similarity)
- Renibacterium salmoninarum (strain ATCC 33209 / DSM 20767 / JCM 11484 / NBRC 15589 / NCIMB 2235): miaB, tRNA-2-methylthio-N(6)-dimethylallyladenosine synthase (A9WQ47; by sequence model)
- Rhizobium etli (strain ATCC 51251 / DSM 11541 / JCM 21823 / NBRC 15573 / CFN 42): miaB, tRNA-2-methylthio-N(6)-dimethylallyladenosine synthase (Q2KD88; by sequence model)
- Rhizobium etli (strain CIAT 652): miaB, tRNA-2-methylthio-N(6)-dimethylallyladenosine synthase (B3PZB6; by sequence model)
- Rhizobium johnstonii (strain DSM 114642 / LMG 32736 / 3841) (Rhizobium leguminosarum bv. viciae): miaB, tRNA-2-methylthio-N(6)-dimethylallyladenosine synthase (Q1MMB6; by sequence model)
- Rhizobium leguminosarum bv. trifolii (strain WSM2304): miaB, tRNA-2-methylthio-N(6)-dimethylallyladenosine synthase (B5ZMY1; by sequence model)
- Rhizobium meliloti (strain 1021) (Ensifer meliloti) (Sinorhizobium meliloti): miaB, tRNA-2-methylthio-N(6)-dimethylallyladenosine synthase (Q92SI7; by sequence model)
- Rhizorhabdus wittichii (strain DSM 6014 / CCUG 31198 / JCM 15750 / NBRC 105917 / EY 4224 / RW1) (Sphingomonas wittichii): miaB, tRNA-2-methylthio-N(6)-dimethylallyladenosine synthase (A5V8Y0; by sequence model)
- Rhodococcus jostii (strain RHA1): miaB, tRNA-2-methylthio-N(6)-dimethylallyladenosine synthase (Q0S1P3; by sequence model)
- Rhodopirellula baltica (strain DSM 10527 / NCIMB 13988 / SH1): miaB, tRNA-2-methylthio-N(6)-dimethylallyladenosine synthase (Q7ULM9; by sequence model)
- Rhodopseudomonas palustris (strain ATCC BAA-98 / CGA009): miaB, tRNA-2-methylthio-N(6)-dimethylallyladenosine synthase (Q6NCM4; by sequence model)
- Rhodopseudomonas palustris (strain BisA53): miaB, tRNA-2-methylthio-N(6)-dimethylallyladenosine synthase (Q07V68; by sequence model)
- Rhodopseudomonas palustris (strain BisB18): miaB, tRNA-2-methylthio-N(6)-dimethylallyladenosine synthase (Q21C43; by sequence model)
- Rhodopseudomonas palustris (strain BisB5): miaB, tRNA-2-methylthio-N(6)-dimethylallyladenosine synthase (Q13EK7; by sequence model)
- Rhodopseudomonas palustris (strain HaA2): miaB, tRNA-2-methylthio-N(6)-dimethylallyladenosine synthase (Q2J2K9; by sequence model)
- Rhodopseudomonas palustris (strain TIE-1): miaB, tRNA-2-methylthio-N(6)-dimethylallyladenosine synthase (B3QAC6; by sequence model)
- Rhodospirillum centenum (strain ATCC 51521 / SW): miaB, tRNA-2-methylthio-N(6)-dimethylallyladenosine synthase (B6IVM2; by sequence model)
- Rhodospirillum rubrum (strain ATCC 11170 / ATH 1.1.1 / DSM 467 / LMG 4362 / NCIMB 8255 / S1): miaB, tRNA-2-methylthio-N(6)-dimethylallyladenosine synthase (Q2RMT1; by sequence model)
- Rickettsia akari (strain Hartford): miaB, tRNA-2-methylthio-N(6)-dimethylallyladenosine synthase (A8GQ03; by sequence model)
- Rickettsia bellii (strain OSU 85-389): miaB, tRNA-2-methylthio-N(6)-dimethylallyladenosine synthase (A8GY24; by sequence model)
- Rickettsia bellii (strain RML369-C): miaB, tRNA-2-methylthio-N(6)-dimethylallyladenosine synthase (Q1RKC2; by sequence model)
- Rickettsia canadensis (strain McKiel): miaB, tRNA-2-methylthio-N(6)-dimethylallyladenosine synthase (A8F011; by sequence model)
- Rickettsia conorii (strain ATCC VR-613 / Malish 7): miaB, tRNA-2-methylthio-N(6)-dimethylallyladenosine synthase (Q92G77; by sequence model)
- Rickettsia felis (strain ATCC VR-1525 / URRWXCal2) (Rickettsia azadi): miaB, tRNA-2-methylthio-N(6)-dimethylallyladenosine synthase (Q4UK06; by sequence model)
- Rickettsia massiliae (strain Mtu5): miaB, tRNA-2-methylthio-N(6)-dimethylallyladenosine synthase (A8F2U6; by sequence model)
- Rickettsia prowazekii (strain Madrid E): miaB, tRNA-2-methylthio-N(6)-dimethylallyladenosine synthase (Q9ZCE8; by sequence model)
- Rickettsia rickettsii (strain Iowa): miaB, tRNA-2-methylthio-N(6)-dimethylallyladenosine synthase (B0BVC7; by sequence model)
- Rickettsia rickettsii (strain Sheila Smith): miaB, tRNA-2-methylthio-N(6)-dimethylallyladenosine synthase (A8GTT8; by sequence model)
- Rickettsia typhi (strain ATCC VR-144 / Wilmington): miaB, tRNA-2-methylthio-N(6)-dimethylallyladenosine synthase (Q68VU1; by sequence model)
- Rippkaea orientalis (strain PCC 8801 / RF-1) (Cyanothece sp. (strain PCC 8801)): miaB, tRNA-2-methylthio-N(6)-dimethylallyladenosine synthase (B7JZ48; by sequence model)
- Roseiflexus sp. (strain RS-1): miaB, tRNA-2-methylthio-N(6)-dimethylallyladenosine synthase (A5UUG7; by sequence model)
- Roseobacter denitrificans (strain ATCC 33942 / OCh 114) (Erythrobacter sp. (strain OCh 114)) (Roseobacter denitrificans): miaB, tRNA-2-methylthio-N(6)-dimethylallyladenosine synthase (Q161G5; by sequence model)
- Ruegeria pomeroyi (strain ATCC 700808 / DSM 15171 / DSS-3) (Silicibacter pomeroyi): miaB, tRNA-2-methylthio-N(6)-dimethylallyladenosine synthase (Q5LLM0; by sequence model)
- Ruegeria sp. (strain TM1040) (Silicibacter sp.): miaB, tRNA-2-methylthio-N(6)-dimethylallyladenosine synthase (Q1GK98; by sequence model)
- Ruthia magnifica subsp. Calyptogena magnifica: miaB, tRNA-2-methylthio-N(6)-dimethylallyladenosine synthase (A1AX14; by sequence model)
- Saccharophagus degradans (strain 2-40 / ATCC 43961 / DSM 17024): miaB, tRNA-2-methylthio-N(6)-dimethylallyladenosine synthase (Q21FH4; by sequence model)
- Saccharopolyspora erythraea (strain ATCC 11635 / DSM 40517 / JCM 4748 / NBRC 13426 / NCIMB 8594 / NRRL 2338): miaB, tRNA-2-methylthio-N(6)-dimethylallyladenosine synthase (A4FAJ1; by sequence model)
- Salinibacter ruber (strain DSM 13855 / M31): miaB, tRNA-2-methylthio-N(6)-dimethylallyladenosine synthase (Q2RZF8; by sequence model)
- Salinispora arenicola (strain CNS-205): miaB, tRNA-2-methylthio-N(6)-dimethylallyladenosine synthase (A8M7W6; by sequence model)
- Salinispora tropica (strain ATCC BAA-916 / DSM 44818 / JCM 13857 / NBRC 105044 / CNB-440): miaB, tRNA-2-methylthio-N(6)-dimethylallyladenosine synthase (A4X4V8; by sequence model)
- Salmonella agona (strain SL483): miaB, tRNA-2-methylthio-N(6)-dimethylallyladenosine synthase (B5EZB2; by sequence model)
- Salmonella arizonae (strain ATCC BAA-731 / CDC346-86 / RSK2980): miaB, tRNA-2-methylthio-N(6)-dimethylallyladenosine synthase (A9MKB7; by sequence model)
- Salmonella choleraesuis (strain SC-B67): miaB, tRNA-2-methylthio-N(6)-dimethylallyladenosine synthase (Q57RQ7; by sequence model)
- Salmonella dublin (strain CT_02021853): miaB, tRNA-2-methylthio-N(6)-dimethylallyladenosine synthase (B5FNB2; by sequence model)
- Salmonella enteritidis PT4 (strain P125109): miaB, tRNA-2-methylthio-N(6)-dimethylallyladenosine synthase (B5QWC1; by sequence model)
- Salmonella gallinarum (strain 287/91 / NCTC 13346): miaB, tRNA-2-methylthio-N(6)-dimethylallyladenosine synthase (B5R817; by sequence model)
- Salmonella heidelberg (strain SL476): miaB, tRNA-2-methylthio-N(6)-dimethylallyladenosine synthase (B4TB74; by sequence model)
- Salmonella newport (strain SL254): miaB, tRNA-2-methylthio-N(6)-dimethylallyladenosine synthase (B4SYN0; by sequence model)
- Salmonella paratyphi A (strain AKU_12601): miaB, tRNA-2-methylthio-N(6)-dimethylallyladenosine synthase (B5BCD1; by sequence model)
- Salmonella paratyphi A (strain ATCC 9150 / SARB42): miaB, tRNA-2-methylthio-N(6)-dimethylallyladenosine synthase (Q5PLT0; by sequence model)
- Salmonella paratyphi B (strain ATCC BAA-1250 / SPB7): miaB, tRNA-2-methylthio-N(6)-dimethylallyladenosine synthase (A9MUH8; by sequence model)
- Salmonella schwarzengrund (strain CVM19633): miaB, tRNA-2-methylthio-N(6)-dimethylallyladenosine synthase (B4TPZ0; by sequence model)
- Salmonella typhi: miaB, tRNA-2-methylthio-N(6)-dimethylallyladenosine synthase (Q8Z8G5; by sequence model)
- Salmonella typhimurium (strain LT2 / SGSC1412 / ATCC 700720): miaB, tRNA-2-methylthio-N(6)-dimethylallyladenosine synthase (Q9RCI2; physiological direction left-to-right; curator inference; PMID:10572129)
- Serratia proteamaculans (strain 568): miaB, tRNA-2-methylthio-N(6)-dimethylallyladenosine synthase (A8GB34; by sequence model)
- Shewanella amazonensis (strain ATCC BAA-1098 / SB2B): miaB, tRNA-2-methylthio-N(6)-dimethylallyladenosine synthase (A1S8S1; by sequence model)
- Shewanella baltica (strain OS155 / ATCC BAA-1091): miaB, tRNA-2-methylthio-N(6)-dimethylallyladenosine synthase (A3D7M8; by sequence model)
- Shewanella baltica (strain OS185): miaB, tRNA-2-methylthio-N(6)-dimethylallyladenosine synthase (A6WRJ1; by sequence model)
- Shewanella baltica (strain OS195): miaB, tRNA-2-methylthio-N(6)-dimethylallyladenosine synthase (A9KZZ3; by sequence model)
- Shewanella denitrificans (strain OS217 / ATCC BAA-1090 / DSM 15013): miaB, tRNA-2-methylthio-N(6)-dimethylallyladenosine synthase (Q12R22; by sequence model)
- Shewanella frigidimarina (strain NCIMB 400): miaB, tRNA-2-methylthio-N(6)-dimethylallyladenosine synthase (Q087J4; by sequence model)
- Shewanella halifaxensis (strain HAW-EB4): miaB, tRNA-2-methylthio-N(6)-dimethylallyladenosine synthase (B0TR38; by sequence model)
- Shewanella loihica (strain ATCC BAA-1088 / PV-4): miaB, tRNA-2-methylthio-N(6)-dimethylallyladenosine synthase (A3QH41; by sequence model)
- Shewanella oneidensis (strain ATCC 700550 / JCM 31522 / CIP 106686 / LMG 19005 / NCIMB 14063 / MR-1): miaB, tRNA-2-methylthio-N(6)-dimethylallyladenosine synthase (Q8CX45; by sequence model)
- Shewanella pealeana (strain ATCC 700345 / ANG-SQ1): miaB, tRNA-2-methylthio-N(6)-dimethylallyladenosine synthase (A8H7B6; by sequence model)
- Shewanella putrefaciens (strain CN-32 / ATCC BAA-453): miaB, tRNA-2-methylthio-N(6)-dimethylallyladenosine synthase (A4Y9E1; by sequence model)
- Shewanella sediminis (strain HAW-EB3): miaB, tRNA-2-methylthio-N(6)-dimethylallyladenosine synthase (A8FZ02; by sequence model)
- Shewanella sp. (strain ANA-3): miaB, tRNA-2-methylthio-N(6)-dimethylallyladenosine synthase (A0KTX4; by sequence model)
- Shewanella sp. (strain MR-4): miaB, tRNA-2-methylthio-N(6)-dimethylallyladenosine synthase (Q0HLI3; by sequence model)
- Shewanella sp. (strain MR-7): miaB, tRNA-2-methylthio-N(6)-dimethylallyladenosine synthase (Q0HXT7; by sequence model)
- Shewanella sp. (strain W3-18-1): miaB, tRNA-2-methylthio-N(6)-dimethylallyladenosine synthase (A1RGV4; by sequence model)
- Shewanella woodyi (strain ATCC 51908 / MS32): miaB, tRNA-2-methylthio-N(6)-dimethylallyladenosine synthase (B1KDV4; by sequence model)
- Shigella boydii serotype 18 (strain CDC 3083-94 / BS512): miaB, tRNA-2-methylthio-N(6)-dimethylallyladenosine synthase (B2TU59; by sequence model)
- Shigella boydii serotype 4 (strain Sb227): miaB, tRNA-2-methylthio-N(6)-dimethylallyladenosine synthase (Q324N4; by sequence model)
- Shigella dysenteriae serotype 1 (strain Sd197): miaB, tRNA-2-methylthio-N(6)-dimethylallyladenosine synthase (Q32IR1; by sequence model)
- Shigella flexneri: miaB, tRNA-2-methylthio-N(6)-dimethylallyladenosine synthase (Q83LY3; by sequence model)
- Shigella flexneri serotype 5b (strain 8401): miaB, tRNA-2-methylthio-N(6)-dimethylallyladenosine synthase (Q0T6S0; by sequence model)
- Shigella sonnei (strain Ss046): miaB, tRNA-2-methylthio-N(6)-dimethylallyladenosine synthase (Q3Z4D1; by sequence model)
- Shouchella clausii (strain KSM-K16) (Alkalihalobacillus clausii): miaB, tRNA-2-methylthio-N(6)-dimethylallyladenosine synthase (Q5WFY0; by sequence model)
- Sinorhizobium medicae (strain WSM419) (Ensifer medicae): miaB, tRNA-2-methylthio-N(6)-dimethylallyladenosine synthase (A6U5H0; by sequence model)
- Sodalis glossinidius (strain morsitans): miaB, tRNA-2-methylthio-N(6)-dimethylallyladenosine synthase (Q2NUT9; by sequence model)
- Solibacter usitatus (strain Ellin6076): miaB, tRNA-2-methylthio-N(6)-dimethylallyladenosine synthase (Q01RU5; by sequence model)
- Sorangium cellulosum (strain So ce56) (Polyangium cellulosum (strain So ce56)): miaB, tRNA-2-methylthio-N(6)-dimethylallyladenosine synthase (A9FST8; by sequence model)
- Sphingopyxis alaskensis (strain DSM 13593 / LMG 18877 / RB2256) (Sphingomonas alaskensis): miaB, tRNA-2-methylthio-N(6)-dimethylallyladenosine synthase (Q1GRE9; by sequence model)
- Staphylococcus aureus (strain COL): miaB, tRNA-2-methylthio-N(6)-dimethylallyladenosine synthase (Q5HGD9; by sequence model)
- Staphylococcus aureus (strain JH1): miaB, tRNA-2-methylthio-N(6)-dimethylallyladenosine synthase (A6U1B1; by sequence model)
- Staphylococcus aureus (strain JH9): miaB, tRNA-2-methylthio-N(6)-dimethylallyladenosine synthase (A5ISH6; by sequence model)
- Staphylococcus aureus (strain MRSA252): miaB, tRNA-2-methylthio-N(6)-dimethylallyladenosine synthase (Q6GHE3; by sequence model)
- Staphylococcus aureus (strain MSSA476): miaB, tRNA-2-methylthio-N(6)-dimethylallyladenosine synthase (Q6G9S1; by sequence model)
- Staphylococcus aureus (strain MW2): miaB, tRNA-2-methylthio-N(6)-dimethylallyladenosine synthase (Q7A110; by sequence model)
- Staphylococcus aureus (strain Mu3 / ATCC 700698): miaB, tRNA-2-methylthio-N(6)-dimethylallyladenosine synthase (A7X1T3; by sequence model)
- Staphylococcus aureus (strain Mu50 / ATCC 700699): miaB, tRNA-2-methylthio-N(6)-dimethylallyladenosine synthase (Q99UI1; by sequence model)
- Staphylococcus aureus (strain N315): miaB, tRNA-2-methylthio-N(6)-dimethylallyladenosine synthase (Q7A5W3; by sequence model)
- Staphylococcus aureus (strain NCTC 8325 / PS 47): miaB, tRNA-2-methylthio-N(6)-dimethylallyladenosine synthase (Q2FZ02; by sequence model)
- Staphylococcus aureus (strain Newman): miaB, tRNA-2-methylthio-N(6)-dimethylallyladenosine synthase (A6QGJ1; by sequence model)
- Staphylococcus aureus (strain USA300 / TCH1516): miaB, tRNA-2-methylthio-N(6)-dimethylallyladenosine synthase (A8Z1W3; by sequence model)
- Staphylococcus aureus (strain USA300): miaB, tRNA-2-methylthio-N(6)-dimethylallyladenosine synthase (Q2FHE6; by sequence model)
- Staphylococcus aureus (strain bovine RF122 / ET3-1): miaB, tRNA-2-methylthio-N(6)-dimethylallyladenosine synthase (Q2YXS2; by sequence model)
- Staphylococcus epidermidis (strain ATCC 12228 / FDA PCI 1200): miaB, tRNA-2-methylthio-N(6)-dimethylallyladenosine synthase (Q8CSS3; by sequence model)
- Staphylococcus epidermidis (strain ATCC 35984 / DSM 28319 / BCRC 17069 / CCUG 31568 / BM 3577 / RP62A): miaB, tRNA-2-methylthio-N(6)-dimethylallyladenosine synthase (Q5HPP8; by sequence model)
- Staphylococcus haemolyticus (strain JCSC1435): miaB, tRNA-2-methylthio-N(6)-dimethylallyladenosine synthase (Q4L5Z6; by sequence model)
- Staphylococcus saprophyticus subsp. saprophyticus (strain ATCC 15305 / DSM 20229 / NCIMB 8711 / NCTC 7292 / S-41): miaB, tRNA-2-methylthio-N(6)-dimethylallyladenosine synthase (Q49X85; by sequence model)
- Stenotrophomonas maltophilia (strain K279a): miaB, tRNA-2-methylthio-N(6)-dimethylallyladenosine synthase (B2FJ92; by sequence model)
- Stenotrophomonas maltophilia (strain R551-3): miaB, tRNA-2-methylthio-N(6)-dimethylallyladenosine synthase (B4SQK7; by sequence model)
- Streptomyces avermitilis (strain ATCC 31267 / DSM 46492 / JCM 5070 / NBRC 14893 / NCIMB 12804 / NRRL 8165 / MA-4680): miaB, tRNA-2-methylthio-N(6)-dimethylallyladenosine synthase (Q82KC4; by sequence model)
- Streptomyces coelicolor (strain ATCC BAA-471 / A3(2) / M145): miaB, tRNA-2-methylthio-N(6)-dimethylallyladenosine synthase (O69963; by sequence model)
- Streptomyces griseus subsp. griseus (strain JCM 4626 / CBS 651.72 / NBRC 13350 / KCC S-0626 / ISP 5235): miaB, tRNA-2-methylthio-N(6)-dimethylallyladenosine synthase (B1VXU5; by sequence model)
- Streptomyces viridosporus (strain ATCC 14672 / DSM 40746 / JCM 4963 / KCTC 9882 / NRRL B-12104 / FH 1290) (Streptomyces ghanaensis): miaB, tRNA-2-methylthio-N(6)-dimethylallyladenosine synthase (D5ZT17; by sequence model)
- Stutzerimonas stutzeri (strain A1501) (Pseudomonas stutzeri): miaB, tRNA-2-methylthio-N(6)-dimethylallyladenosine synthase (A4VQY3; by sequence model)
- Sulfurihydrogenibium sp. (strain YO3AOP1): miaB, tRNA-2-methylthio-N(6)-dimethylallyladenosine synthase (B2V930; by sequence model)
- Sulfurimonas denitrificans (strain ATCC 33889 / DSM 1251) (Thiomicrospira denitrificans (strain ATCC 33889 / DSM 1251)): miaB, tRNA-2-methylthio-N(6)-dimethylallyladenosine synthase (Q30PR1; by sequence model)
- Sulfurovum sp. (strain NBC37-1): miaB, tRNA-2-methylthio-N(6)-dimethylallyladenosine synthase (A6QCD0; by sequence model)
- Symbiobacterium thermophilum (strain DSM 24528 / JCM 14929 / IAM 14863 / T): miaB, tRNA-2-methylthio-N(6)-dimethylallyladenosine synthase (Q67NJ9; by sequence model)
- Synechococcus elongatus (strain ATCC 33912 / PCC 7942 / FACHB-805) (Anacystis nidulans R2): miaB, tRNA-2-methylthio-N(6)-dimethylallyladenosine synthase (Q31KL5; by sequence model)
- Synechococcus sp. (strain ATCC 27144 / PCC 6301 / SAUG 1402/1) (Anacystis nidulans): miaB, tRNA-2-methylthio-N(6)-dimethylallyladenosine synthase (Q5N199; by sequence model)
- Synechococcus sp. (strain CC9311): miaB, tRNA-2-methylthio-N(6)-dimethylallyladenosine synthase (Q0IC70; by sequence model)
- Synechococcus sp. (strain CC9605): miaB, tRNA-2-methylthio-N(6)-dimethylallyladenosine synthase (Q3ALB4; by sequence model)
- Synechococcus sp. (strain CC9902): miaB, tRNA-2-methylthio-N(6)-dimethylallyladenosine synthase (Q3AV90; by sequence model)
- Synechococcus sp. (strain JA-2-3B'a(2-13)) (Cyanobacteria bacterium Yellowstone B-Prime): miaB, tRNA-2-methylthio-N(6)-dimethylallyladenosine synthase (Q2JKY0; by sequence model)
- Synechococcus sp. (strain JA-3-3Ab) (Cyanobacteria bacterium Yellowstone A-Prime): miaB, tRNA-2-methylthio-N(6)-dimethylallyladenosine synthase (Q2JQX6; by sequence model)
- Synechococcus sp. (strain RCC307): miaB, tRNA-2-methylthio-N(6)-dimethylallyladenosine synthase (A5GRJ8; by sequence model)
- Synechococcus sp. (strain WH7803): miaB, tRNA-2-methylthio-N(6)-dimethylallyladenosine synthase (A5GML6; by sequence model)
- Synechocystis sp. (strain ATCC 27184 / PCC 6803 / Kazusa): miaB, tRNA-2-methylthio-N(6)-dimethylallyladenosine synthase (P73127; by sequence model)
- Syntrophobacter fumaroxidans (strain DSM 10017 / MPOB): miaB, tRNA-2-methylthio-N(6)-dimethylallyladenosine synthase (A0LFB7; by sequence model)
- Syntrophomonas wolfei subsp. wolfei (strain DSM 2245B / Goettingen): miaB, tRNA-2-methylthio-N(6)-dimethylallyladenosine synthase (Q0AYB7; by sequence model)
- Syntrophotalea carbinolica (strain DSM 2380 / NBRC 103641 / GraBd1) (Pelobacter carbinolicus): miaB, tRNA-2-methylthio-N(6)-dimethylallyladenosine synthase (Q3A594; by sequence model)
- Syntrophus aciditrophicus (strain SB): miaB, tRNA-2-methylthio-N(6)-dimethylallyladenosine synthase (Q2LT94; by sequence model)
- Thermoanaerobacter pseudethanolicus (strain ATCC 33223 / 39E) (Clostridium thermohydrosulfuricum): miaB, tRNA-2-methylthio-N(6)-dimethylallyladenosine synthase (B0K9L4; by sequence model)
- Thermoanaerobacter sp. (strain X514): miaB, tRNA-2-methylthio-N(6)-dimethylallyladenosine synthase (B0K1A1; by sequence model)
- Thermobifida fusca (strain YX): miaB, tRNA-2-methylthio-N(6)-dimethylallyladenosine synthase (Q47RR8; by sequence model)
- Thermodesulfovibrio yellowstonii (strain ATCC 51303 / DSM 11347 / YP87): miaB, tRNA-2-methylthio-N(6)-dimethylallyladenosine synthase (B5YKW2; by sequence model)
- Thermosipho africanus (strain TCF52B): miaB, tRNA-2-methylthio-N(6)-dimethylallyladenosine synthase (B7IFC4; by sequence model)
- Thermosipho melanesiensis (strain DSM 12029 / CIP 104789 / BI429): miaB, tRNA-2-methylthio-N(6)-dimethylallyladenosine synthase (A6LJ47; by sequence model)
- Thermosynechococcus vestitus (strain NIES-2133 / IAM M-273 / BP-1): miaB, tRNA-2-methylthio-N(6)-dimethylallyladenosine synthase (Q8DJB2; by sequence model)
- Thermotoga petrophila (strain ATCC BAA-488 / DSM 13995 / JCM 10881 / RKU-1): miaB, tRNA-2-methylthio-N(6)-dimethylallyladenosine synthase (A5IJD4; by sequence model)
- Thermotoga sp. (strain RQ2): miaB, tRNA-2-methylthio-N(6)-dimethylallyladenosine synthase (B1L8F3; by sequence model)
- Thermus thermophilus (strain ATCC 27634 / DSM 579 / HB8): miaB, tRNA-2-methylthio-N(6)-dimethylallyladenosine synthase (Q5SME9; by sequence model)
- Thermus thermophilus (strain ATCC BAA-163 / DSM 7039 / HB27): miaB, tRNA-2-methylthio-N(6)-dimethylallyladenosine synthase (Q72J39; by sequence model)
- Thiobacillus denitrificans (strain ATCC 25259 / T1): miaB, tRNA-2-methylthio-N(6)-dimethylallyladenosine synthase (Q3SFF1; by sequence model)
- Treponema denticola (strain ATCC 35405 / DSM 14222 / CIP 103919 / JCM 8153 / KCTC 15104): miaB, tRNA-2-methylthio-N(6)-dimethylallyladenosine synthase (Q73MD3; by sequence model)
- Treponema pallidum (strain DSM 117211 / Nichols): miaB, tRNA-2-methylthio-N(6)-dimethylallyladenosine synthase (O83735; by sequence model)
- Treponema pallidum subsp. pallidum (strain SS14): miaB, tRNA-2-methylthio-N(6)-dimethylallyladenosine synthase (B2S3Z3; by sequence model)
- Trichlorobacter lovleyi (strain ATCC BAA-1151 / DSM 17278 / SZ) (Geobacter lovleyi): miaB, tRNA-2-methylthio-N(6)-dimethylallyladenosine synthase (B3E424; by sequence model)
- Trichodesmium erythraeum (strain IMS101): miaB, tRNA-2-methylthio-N(6)-dimethylallyladenosine synthase (Q119H9; by sequence model)
- Trichormus variabilis (strain ATCC 29413 / PCC 7937) (Anabaena variabilis): miaB, tRNA-2-methylthio-N(6)-dimethylallyladenosine synthase (Q3M8N9; by sequence model)
- Tropheryma whipplei (strain TW08/27) (Whipple's bacillus): miaB, tRNA-2-methylthio-N(6)-dimethylallyladenosine synthase (Q83HG3; by sequence model)
- Tropheryma whipplei (strain Twist) (Whipple's bacillus): miaB, tRNA-2-methylthio-N(6)-dimethylallyladenosine synthase (Q83FT9; by sequence model)
- Verminephrobacter eiseniae (strain EF01-2): miaB, tRNA-2-methylthio-N(6)-dimethylallyladenosine synthase (A1WIL9; by sequence model)
- Vesicomyosocius okutanii subsp. Calyptogena okutanii (strain HA): miaB, tRNA-2-methylthio-N(6)-dimethylallyladenosine synthase (A5CW77; by sequence model)
- Vibrio campbellii (strain ATCC BAA-1116): miaB, tRNA-2-methylthio-N(6)-dimethylallyladenosine synthase (A7N1G9; by sequence model)
- Vibrio cholerae serotype O1 (strain ATCC 39315 / El Tor Inaba N16961): miaB, tRNA-2-methylthio-N(6)-dimethylallyladenosine synthase (Q9KTE0; by sequence model)
- Vibrio cholerae serotype O1 (strain ATCC 39541 / Classical Ogawa 395 / O395): miaB, tRNA-2-methylthio-N(6)-dimethylallyladenosine synthase (A5F2X6; by sequence model)
- Vibrio parahaemolyticus serotype O3:K6 (strain RIMD 2210633): miaB, tRNA-2-methylthio-N(6)-dimethylallyladenosine synthase (Q87RP4; by sequence model)
- Vibrio vulnificus (strain CMCP6): miaB, tRNA-2-methylthio-N(6)-dimethylallyladenosine synthase (Q8DFE8; by sequence model)
- Vibrio vulnificus (strain YJ016): miaB, tRNA-2-methylthio-N(6)-dimethylallyladenosine synthase (Q7MN00; by sequence model)
- Wolbachia pipientis subsp. Culex pipiens (strain wPip): miaB, tRNA-2-methylthio-N(6)-dimethylallyladenosine synthase (B3CLG9; by sequence model)
- Wolbachia pipientis wMel: miaB, tRNA-2-methylthio-N(6)-dimethylallyladenosine synthase (Q73HW8; by sequence model)
- Wolbachia sp. subsp. Brugia malayi (strain TRS): miaB, tRNA-2-methylthio-N(6)-dimethylallyladenosine synthase (Q5GSS2; by sequence model)
- Wolinella succinogenes (strain ATCC 29543 / DSM 1740 / CCUG 13145 / JCM 31913 / LMG 7466 / NCTC 11488 / FDC 602W) (Vibrio succinogenes): miaB, tRNA-2-methylthio-N(6)-dimethylallyladenosine synthase (Q7MR25; by sequence model)
- Xanthobacter versatilis: miaB, tRNA-2-methylthio-N(6)-dimethylallyladenosine synthase (A7IGB2; by sequence model)
- Xanthomonas campestris pv. campestris (strain 8004): miaB, tRNA-2-methylthio-N(6)-dimethylallyladenosine synthase (Q4UVS2; by sequence model)
- Xanthomonas campestris pv. campestris (strain ATCC 33913 / DSM 3586 / NCPPB 528 / LMG 568 / P 25): miaB, tRNA-2-methylthio-N(6)-dimethylallyladenosine synthase (Q8P8B5; by sequence model)
- Xanthomonas campestris pv. campestris (strain B100): miaB, tRNA-2-methylthio-N(6)-dimethylallyladenosine synthase (B0RRW2; by sequence model)
- Xanthomonas citri pv. citri (strain 306): miaB, tRNA-2-methylthio-N(6)-dimethylallyladenosine synthase (Q8PJR9; by sequence model)
- Xanthomonas euvesicatoria pv. vesicatoria (strain 85-10) (Xanthomonas campestris pv. vesicatoria): miaB, tRNA-2-methylthio-N(6)-dimethylallyladenosine synthase (Q3BS94; by sequence model)
- Xanthomonas oryzae pv. oryzae (strain KACC10331 / KXO85): miaB, tRNA-2-methylthio-N(6)-dimethylallyladenosine synthase (Q5GZ51; by sequence model)
- Xanthomonas oryzae pv. oryzae (strain MAFF 311018): miaB, tRNA-2-methylthio-N(6)-dimethylallyladenosine synthase (Q2P266; by sequence model)
- Xanthomonas oryzae pv. oryzae (strain PXO99A): miaB, tRNA-2-methylthio-N(6)-dimethylallyladenosine synthase (B2SW86; by sequence model)
- Xylella fastidiosa (strain 9a5c): miaB, tRNA-2-methylthio-N(6)-dimethylallyladenosine synthase (Q9PEX2; by sequence model)
- Xylella fastidiosa (strain M12): miaB, tRNA-2-methylthio-N(6)-dimethylallyladenosine synthase (B0U4P1; by sequence model)
- Xylella fastidiosa (strain M23): miaB, tRNA-2-methylthio-N(6)-dimethylallyladenosine synthase (B2I8U1; by sequence model)
- Xylella fastidiosa (strain Temecula1 / ATCC 700964): miaB, tRNA-2-methylthio-N(6)-dimethylallyladenosine synthase (Q87AP4; by sequence model)
- Yersinia enterocolitica serotype O:8 / biotype 1B (strain NCTC 13174 / 8081): miaB, tRNA-2-methylthio-N(6)-dimethylallyladenosine synthase (A1JQA3; by sequence model)
- Yersinia pestis: miaB, tRNA-2-methylthio-N(6)-dimethylallyladenosine synthase (Q0WDR2; by sequence model)
- Yersinia pestis (strain Pestoides F): miaB, tRNA-2-methylthio-N(6)-dimethylallyladenosine synthase (A4TNY6; by sequence model)
- Yersinia pestis bv. Antiqua (strain Angola): miaB, tRNA-2-methylthio-N(6)-dimethylallyladenosine synthase (A9R6X8; by sequence model)
- Yersinia pestis bv. Antiqua (strain Antiqua): miaB, tRNA-2-methylthio-N(6)-dimethylallyladenosine synthase (Q1C531; by sequence model)
- Yersinia pestis bv. Antiqua (strain Nepal516): miaB, tRNA-2-methylthio-N(6)-dimethylallyladenosine synthase (Q1CKP3; by sequence model)
- Yersinia pseudotuberculosis serotype I (strain IP32953): miaB, tRNA-2-methylthio-N(6)-dimethylallyladenosine synthase (Q66DD3; by sequence model)
- Yersinia pseudotuberculosis serotype IB (strain PB1/+): miaB, tRNA-2-methylthio-N(6)-dimethylallyladenosine synthase (B2K896; by sequence model)
- Yersinia pseudotuberculosis serotype O:1b (strain IP 31758): miaB, tRNA-2-methylthio-N(6)-dimethylallyladenosine synthase (A7FKU9; by sequence model)
- Yersinia pseudotuberculosis serotype O:3 (strain YPIII): miaB, tRNA-2-methylthio-N(6)-dimethylallyladenosine synthase (B1JG95; by sequence model)
- Zymomonas mobilis subsp. mobilis (strain ATCC 31821 / ZM4 / CP4): miaB, tRNA-2-methylthio-N(6)-dimethylallyladenosine synthase (Q5NRF3; by sequence model)

Literature: PMID:15339930, PMID:23991893, PMID:17407324
